# acidic leucine-rich nuclear phosphoprotein 32 family member E
KEGG ortholog K18648
Symbol: ANP32E

[Genes in model organisms]
* Homo sapiens (human): ANP32E
* Mus musculus (house mouse): Anp32e
* Rattus norvegicus (rat): Anp32e
